Gene set: AP2-EREBP_TRANSCRIPTION_FACTOR_FAMILY
Species: Arabidopsis thaliana
Database: PlantGSEA
Description: AP2-EREBP Transcription Factor Family

Families were found through a domain search and blast technique. Publications were found through PubMed and the conserved domain motif that characterizes each TF family was identified. Using the motif, a Blast was conducted in the TAIR website, the resultant sequences were then aligned and mismatches were discarded.
Collection: TAIR Gene Family

Genes (135):
- ABI4 (Integrase-type DNA-binding superfamily protein)
- ABR1 (Integrase-type DNA-binding superfamily protein)
- ADAP (ARIA-interacting double AP2 domain protein)
- AIL5 (AINTEGUMENTA-like 5)
- AIL6 (AINTEGUMENTA-like 6)
- AIL7 (AINTEGUMENTA-like 7)
- ANT (Integrase-type DNA-binding superfamily protein)
- AP2 (Integrase-type DNA-binding superfamily protein)
- AT1G01250 (Integrase-type DNA-binding superfamily protein)
- AT1G12630 (Integrase-type DNA-binding superfamily protein)
- AT1G12890 (Integrase-type DNA-binding superfamily protein)
- AT1G19210 (Integrase-type DNA-binding superfamily protein)
- AT1G22190 (Integrase-type DNA-binding superfamily protein)
- AT1G22810 (Integrase-type DNA-binding superfamily protein)
- AT1G28160 (Integrase-type DNA-binding superfamily protein)
- AT1G33760 (Integrase-type DNA-binding superfamily protein)
- AT1G36060 (Integrase-type DNA-binding superfamily protein)
- AT1G44830 (Integrase-type DNA-binding superfamily protein)
- AT1G64380 (Integrase-type DNA-binding superfamily protein)
- AT1G71450 (Integrase-type DNA-binding superfamily protein)
- AT1G71520 (Integrase-type DNA-binding superfamily protein)
- AT1G72570 (Integrase-type DNA-binding superfamily protein)
- AT1G75490 (Integrase-type DNA-binding superfamily protein)
- AT1G77200 (Integrase-type DNA-binding superfamily protein)
- AT1G77640 (Integrase-type DNA-binding superfamily protein)
- AT1G80580 (Integrase-type DNA-binding superfamily protein)
- AT2G20350 (Integrase-type DNA-binding superfamily protein)
- AT2G22200 (Integrase-type DNA-binding superfamily protein)
- AT2G33710 (Integrase-type DNA-binding superfamily protein)
- AT2G40350 (Integrase-type DNA-binding superfamily protein)
- AT2G41710 (Integrase-type DNA-binding superfamily protein)
- AT2G44940 (Integrase-type DNA-binding superfamily protein)
- AT3G16280 (Integrase-type DNA-binding superfamily protein)
- AT3G57600 (Integrase-type DNA-binding superfamily protein)
- AT3G60490 (Integrase-type DNA-binding superfamily protein)
- AT4G13620 (Integrase-type DNA-binding superfamily protein)
- AT4G16750 (Integrase-type DNA-binding superfamily protein)
- AT4G18450 (Integrase-type DNA-binding superfamily protein)
- AT4G28140 (Integrase-type DNA-binding superfamily protein)
- AT4G31060 (Integrase-type DNA-binding superfamily protein)
- AT4G32800 (Integrase-type DNA-binding superfamily protein)
- AT4G39780 (Integrase-type DNA-binding superfamily protein)
- AT5G07310 (Integrase-type DNA-binding superfamily protein)
- AT5G07580 (ethylene-responsive transcription factor)
- AT5G18450 (Integrase-type DNA-binding superfamily protein)
- AT5G43410 (Integrase-type DNA-binding superfamily protein)
- AT5G51190 (Integrase-type DNA-binding superfamily protein)
- AT5G52020 (Integrase-type DNA-binding superfamily protein)
- AT5G61590 (Integrase-type DNA-binding superfamily protein)
- AT5G61890 (Integrase-type DNA-binding superfamily protein)
- AT5G65130 (Integrase-type DNA-binding superfamily protein)
- AT5G67000 (Integrase-type DNA-binding superfamily protein)
- BBM (Integrase-type DNA-binding superfamily protein)
- CBF1 (C-repeat/DRE binding factor 1)
- CBF2 (C-repeat/DRE binding factor 2)
- CBF4 (C-repeat-binding factor 4)
- CEJ1 (cooperatively regulated by ethylene and jasmonate 1)
- CRF1 (cytokinin response factor 1)
- CRF10 (Integrase-type DNA-binding superfamily protein)
- CRF11 (Integrase-type DNA-binding superfamily protein)
- CRF12 (AP2 domain-containing transcription factor family protein)
- CRF2 (cytokinin response factor 2)
- CRF3 (cytokinin response factor 3)
- CRF4 (cytokinin response factor 4)
- CRF5 (cytokinin response factor 5)
- CRF6 (cytokinin response factor 6)
- CRF7 (Integrase-type DNA-binding superfamily protein)
- CRF8 (Integrase-type DNA-binding superfamily protein)
- CRF9 (Integrase-type DNA-binding superfamily protein)
- DDF1 (Integrase-type DNA-binding superfamily protein)
- ddf2 (Integrase-type DNA-binding superfamily protein)
- DEAR2 (DREB and EAR motif protein 2)
- DEAR3 (DREB and EAR motif protein 3)
- DREB19 (Integrase-type DNA-binding superfamily protein)
- DREB1A (dehydration response element B1A)
- DREB26 (Integrase-type DNA-binding superfamily protein)
- DREB2A (DRE-binding protein 2A)
- DREB2B (DRE/CRT-binding protein 2B)
- DREB2C (Integrase-type DNA-binding superfamily protein)
- DRNL (DORNROSCHEN-like protein)
- EBP (ethylene-responsive element binding protein)
- ERF-1 (ethylene responsive element binding factor 1)
- ERF1 (ethylene response factor 1)
- ERF10 (ERF domain protein 10)
- ERF104 (ethylene response factor 104)
- ERF11 (ERF domain protein 11)
- ERF110 (ethylene response factor 110)
- ERF12 (ERF domain protein 12)
- ERF13 (ethylene-responsive element binding factor 13)
- ERF14 (Ethylene-responsive element binding factor 14)
- ERF15 (ethylene-responsive element binding factor 15)
- ERF2 (ethylene responsive element binding factor 2)
- ERF3 (ethylene responsive element binding factor 3)
- ERF38 (ERF family protein 38)
- ERF4 (ethylene responsive element binding factor 4)
- ERF5 (ethylene responsive element binding factor 5)
- ERF53 (Integrase-type DNA-binding superfamily protein)
- ERF6 (ethylene responsive element binding factor 6)
- ERF7 (ethylene response factor 7)
- ERF71 (Integrase-type DNA-binding superfamily protein)
- ERF73 (Integrase-type DNA-binding superfamily protein)
- ERF8 (ethylene response factor 8)
- ERF9 (erf domain protein 9)
- ESE1 (Integrase-type DNA-binding superfamily protein)
- ESE2 (Integrase-type DNA-binding superfamily protein)
- ESE3 (Integrase-type DNA-binding superfamily protein)
- ESR1 (Integrase-type DNA-binding superfamily protein)
- HRD (Integrase-type DNA-binding superfamily protein)
- LEP (Integrase-type DNA-binding superfamily protein)
- ORA47 (Integrase-type DNA-binding superfamily protein)
- ORA59 (octadecanoid-responsive AP2/ERF 59)
- PLT1 (Integrase-type DNA-binding superfamily protein)
- PLT2 (Integrase-type DNA-binding superfamily protein)
- PUCHI (Integrase-type DNA-binding superfamily protein)
- RAP2.1 (uncharacterized protein)
- RAP2.10 (uncharacterized protein)
- RAP2.11 (uncharacterized protein)
- RAP2.12 (uncharacterized protein)
- RAP2.2 (uncharacterized protein)
- RAP2.4 (uncharacterized protein)
- RAP2.6 (uncharacterized protein)
- Rap2.6L (uncharacterized protein)
- RAP2.7 (uncharacterized protein)
- RRTF1 (redox responsive transcription factor 1)
- SHN1 (Integrase-type DNA-binding superfamily protein)
- SHN2 (Integrase-type DNA-binding superfamily protein)
- SHN3 (Integrase-type DNA-binding superfamily protein)
- SMZ (Integrase-type DNA-binding superfamily protein)
- SNZ (Integrase-type DNA-binding superfamily protein)
- TDR1 (Integrase-type DNA-binding superfamily protein)
- TINY2 (Integrase-type DNA-binding superfamily protein)
- tny (Integrase-type DNA-binding superfamily protein)
- TOE2 (target of early activation tagged (EAT) 2)
- WRI1 (Integrase-type DNA-binding superfamily protein)
- WRI4 (Integrase-type DNA-binding superfamily protein)
